The Acyclic 3-Aminobenzoate/Alanine Octapeptide (ACOC) Family (TC 1.D.78)
============================================================

Transporter Classification Database family. Class 1: Channels/Pores; subclass 1.D: Non-Ribosomally Synthesized Channels.

The Acyclic 3-Aminobenzoate/Alanine Octapeptide (ACOC) Family Ion transporters have been developed from acyclic octapeptides comprising L/D-alanine and m-aminobenzoic acid. These octapeptides transport cations up to 3 times faster than their cyclic analogues through lipid vesicular membranes. Preliminary CD, XRD and computational studies suggest a 6-9 Å wide tetrameric ion channel as the active ion transporter (Benke and Madhavan 2013).